Receptor: Ntng1
Organism: Mus musculus
Protein name: Netrin-G1

Ligands in cell-cell communication lists:
- Lrrc4c (Leucine-rich repeat-containing protein 4C): listed by Baccin 2020, CellChatDB v2, ConnectomeDB2025, NicheNet v1; NGL signalling; cell-cell contact; KEGG: mmu04514; membrane ligand; curators' verdict: correct; PMID 14595443, 23986473, 25411505
- Lrrc4 (Leucine-rich repeat-containing protein 4): listed by NicheNet v1; predicted